Cholesterol biosynthesis (SBML model, repository luiz-ladeira/reactome_to_celldesigner_converter) (part 2 of 2)

Publication: PMID 11969204, PMID 12668600, PMID 3524618, PMID 1390320, PMID 16054061
Annotated as: Reactome R-HSA-191273, GO:0006695

Cholesterol is synthesized de novo from acetyl CoA. The overall synthetic process is outlined in the attached illustration. Enzymes whose regulation plays a major role in determining the rate of cholesterol synthesis in the body are highlighted in red, and connections to other metabolic processes are indicated. The transformation of zymosterol into cholesterol can follow either of routes, one in which reduction of the double bond in the isooctyl side chain is the final step (cholesterol synthesis via desmosterol, also known as the Bloch pathway) and one in which this reduction is the first step (cholesterol biosynthesis via lathosterol, also known as the Kandutsch-Russell pathway). The former pathway is prominent in the liver and many other tissues while the latter is prominent in skin, where it may serve as the source of the 7-dehydrocholesterol that is the starting point for the synthesis of D vitamins. Defects in several of the enzymes involved in this process are associated with human disease and have provided useful insights into the regulatory roles of cholesterol and its synthetic intermediates in human development (Gaylor 2002; Herman 2003; Kandutsch and Russell 1960; Mitsche et al. 2015; Song et al. 2005).

7. CYP51A1 demethylates LNSOL: 3 NADPH [cytosol] [cytosol] + LAN [endoplasmic reticulum membrane] [endoplasmic reticulum membrane] + 3 O2 [cytosol] [cytosol] + 3 H+ [cytosol] [cytosol] => 3 NADP+ [cytosol] [cytosol] + HCOOH [cytosol] [cytosol] + 4,4DMCHtOL [endoplasmic reticulum membrane] [endoplasmic reticulum membrane] + 4 H2O [cytosol] [cytosol]
   catalyst: CYP51A1 [endoplasmic reticulum membrane] [endoplasmic reticulum membrane]
   Reactome R-HSA-194678, GO:0008398, EC 1.14.14.154, PMID 8619637, PMID 20149798, PMID 2007571, PMID 11969204, PMID 3771545
   Lanosterol 14-alpha demethylase (CYP51A1) catalyses oxidative C14-demethylation of lanosterol (LNSOL) to 4,4-dimethylcholesta-8(9),14,24-trien-3beta-ol (4,4DMCHOLtrienol). Although the reaction is annotated here as a single concerted event, studies with purified rat enzyme indicate that the methyl group is converted successively to an alcohol and an aldehyde before being released as formate (Stromstedt et al. 1996, Strushkevich et al. 2010).
8. Squalene is oxidized to its epoxide: NADPH [cytosol] [cytosol] + O2 [cytosol] [cytosol] + H+ [cytosol] [cytosol] + SQNE [cytosol] [cytosol] => SQOX [cytosol] [cytosol] + NADP+ [cytosol] [cytosol] + H2O [cytosol] [cytosol]
   catalyst: SQLE:FAD [endoplasmic reticulum membrane] [endoplasmic reticulum membrane]
   Reactome R-HSA-191299, GO:0004506, EC 1.14.14.17, PMID 10666321
   Squalene monooxygenase (squalene epoxidase, SE) is located on the endoplamic reticulum. It catalyzes the oxidation of squalene to squalene 2,3-epoxide. SE seems to be an important rate-limiting enzyme in cholesterol biosynthesis.
9. holo-FDPS dimer binds NBPs: holo-FDPS dimer [cytosol] [cytosol] + NBPs [cytosol] [cytosol] => holo-FDPS dimer:NBPs [cytosol] [cytosol]
   Reactome R-HSA-9717841, PMID 10620343, PMID 18937434, PMID 18327899, PMID 11160603, PMID 21420384, PMID 20394422
   The mevalonate pathway is responsible for the biosynthesis of all isoprenoids, metabolites that are vital for normal cellular functions. Two key isoprenoids, farnesyl pyrophosphate (FPP) and geranylgeranyl pyrophosphate (GGPP) are responsible for the post-translational prenylation of small GTP-binding proteins, and serve as the biosynthetic precursors to numerous other biomolecules. The downstream metabolite of FPP and GGPP is squalene, the precursor to steroids, bile acids, lipoproteins, and vitamin D.Nitrogen-containing bisphosphonates (NBPs) are drugs used to treat diseases characterized by excessive bone resorption such as Paget's disease of bone, bone metastases, multiple myeloma (Simoni et al. 2008), and osteoporosis. NBPs act by inhibiting farnesyl pyrophosphate synthase (FDPS) invo
10. Mevalonate is phosphorylated to mevalonate-5-phosphate: MVA [cytosol] [cytosol] + ATP [cytosol] [cytosol] => MVA5P [cytosol] [cytosol] + ADP [cytosol] [cytosol]
   catalyst: MVK dimer [cytosol] [cytosol]
   Reactome R-HSA-191380, GO:0004496, EC 2.7.1.36, PMID 1377680, PMID 14730012, PMID 11111075
   Mevalonate kinase (MK) catalyzes the phosphorylation of mevalonate to mevalonate-5-phosphate.
11. DHCR7 reduces 7-dehydroCHOL to CHOL: NADPH [cytosol] [cytosol] + 7-dehydroCHOL [endoplasmic reticulum membrane] [endoplasmic reticulum membrane] + H+ [cytosol] [cytosol] => CHOL [endoplasmic reticulum membrane] [endoplasmic reticulum membrane] + NADP+ [cytosol] [cytosol]
   catalyst: DHCR7 [endoplasmic reticulum membrane] [endoplasmic reticulum membrane]
   Reactome R-HSA-6807055, GO:0047598, EC 1.3.1.21, PMID 14404284, PMID 26114596, PMID 9465114
   DHCR7 (7-dehydrocholesterol reductase) associated with the endoplasmic reticulum membrane reduces 7-dehydroCHOL (7-dehydrocholesterol) to CHOL (cholesterol) (Kandutsch and Russell1960; Mitsche et al. 2015; Moebius et al. 1998).
12. 4,4-dimethylcholesta-8(9),14,24-trien-3beta-ol is reduced to 4,4-dimethylcholesta-8(9),24-dien-3beta-ol [TM7SF2]: NADPH [cytosol] [cytosol] + H+ [cytosol] [cytosol] + 4,4DMCHtOL [endoplasmic reticulum membrane] [endoplasmic reticulum membrane] => NADP+ [cytosol] [cytosol] + 14DMLANOL [endoplasmic reticulum membrane] [endoplasmic reticulum membrane]
   catalyst: TM7SF2 [endoplasmic reticulum membrane] [endoplasmic reticulum membrane]
   Reactome R-HSA-194698, GO:0050613, EC 1.3.1.70, PMID 16784888, PMID 12618959
   4,4-dimethylcholesta-8(9),14,24-trien-3beta-ol and NADPH + H+ react to form 4,4-dimethylcholesta-8(9),24-dien-3beta-ol and NADP+, catalyzed by TM7SF2 in the endoplasmic reticulum. TM7SF2 protein has sterol delta14-reductase activity in vitro, and expression of the gene is induced by sterol starvation in human cells, as expected for a gene involved in sterol biosynthesis (Bennati et al. 2006). However, molecular studies of material from an individual with HEM/Greenberg skeletal dysplasia indicate that LBR, a protein that spans the inner nuclear membrane and has both laminin receptor and sterol delta14-reductase activities, is required for normal sterol 14delta-reductase activity in human cells. It remains to be determined whether both LBR and TM7SF2 catalyze this reaction in vivo, and wheth
13. FDPS dimer transfers IPPP to DMAPP: IPPP [cytosol] [cytosol] + DMAPP [cytosol] [cytosol] => PPi [cytosol] [cytosol] + GPP [cytosol] [cytosol]
   catalyst: holo-FDPS dimer [cytosol] [cytosol]
   Reactome R-HSA-191322, GO:0004161, EC 2.5.1.1, PMID 10026212, PMID 9741684, PMID 16684881, PMID 33246356
   The family of enzymes called prenyltransferases is involved in the biosynthesis of isoprenoids. Two members of this family are known to catalyse the sequential condensation of isopentenyl pyrophosphate (IPPP) to DMAPP: farnesyl pyrophosphate synthase dimer (FPPS dimer) and geranylgeranyl pyrophosphate synthetase hexamer (GGPPS hexamer) (Kavanaugh et al, 2006). Both enzymes utlise Mg2+ as cofactor (Chang et al. 2021).
14. 4,4-dimethylcholesta-8(9),24-dien-3beta-ol is oxidized to 4-methyl,4-carboxycholesta-8(9),24-dien-3beta-ol: 3 NADPH [cytosol] [cytosol] + 3 O2 [cytosol] [cytosol] + 3 H+ [cytosol] [cytosol] + 4,4DMCHtOL [endoplasmic reticulum membrane] [endoplasmic reticulum membrane] => 3 NADP+ [cytosol] [cytosol] + 4C4MZYMOL [endoplasmic reticulum membrane] [endoplasmic reticulum membrane] + 4 H2O [cytosol] [cytosol]
   catalyst: MSMO1 [endoplasmic reticulum membrane] [endoplasmic reticulum membrane]
   Reactome R-HSA-194641, GO:0000254, EC 1.14.18.9, PMID 8663358, PMID 240818, PMID 7228857
   4,4-dimethylcholesta-8(9),24-dien-3beta-ol, NADPH + H+, and O2 react to form 4-methyl,4-carboxycholesta-8(9),24-dien-3beta-ol, NADP+, and H2O. This reaction, in the endoplasmic reticulum, is catalyzed by SC4MOL (C-4 methylsterol oxidase). The human enzyme has been identified based on its sequence similarity to yeast methyl sterol oxidase (ERG25) and the ability of the cloned human gene to rescue ERG25-deficient yeast cells (Li and Kaplan 1996). The mechanism and stoichiometry of the reaction have been inferred from studies of partially purified rat enzyme (Gaylor et al. 1975; Fukushima et al. 1981).
15. 4-methylcholesta-8(9),24-dien-3beta-ol is oxidized to 4-carboxycholesta-8(9),24-dien-3beta-ol: 3 NADPH [cytosol] [cytosol] + 4MZYMOL [endoplasmic reticulum membrane] [endoplasmic reticulum membrane] + 3 O2 [cytosol] [cytosol] + 3 H+ [cytosol] [cytosol] => 3 NADP+ [cytosol] [cytosol] + 4CZYMOL [endoplasmic reticulum membrane] [endoplasmic reticulum membrane] + 4 H2O [cytosol] [cytosol]
   catalyst: MSMO1 [endoplasmic reticulum membrane] [endoplasmic reticulum membrane]
   Reactome R-HSA-194669, GO:0000254, EC 1.14.18.9, PMID 8663358, PMID 240818, PMID 7228857
   4-methylcholesta-8(9),24-dien-3beta-ol, NADPH + H+, and O2 react to form 4-carboxycholesta-8(9),24-dien-3beta-ol, NADP+, and H2O. This reaction, in the endoplasmic reticulum, is catalyzed by SC4MOL (C-4 methylsterol oxidase). The human enzyme has been identified based on its sequence similarity to yeast methyl sterol oxidase (ERG25) and the ability of the cloned human gene to rescue ERG25-deficient yeast cells (Li and Kaplan 1996). The mechanism and stoichiometry of the reaction have been inferred from studies of partially purified rat enzyme (Gaylor et al. 1975; Fukushima et al. 1981).
16. Mevalonate-5-phosphate is further phosphorylated.: MVA5P [cytosol] [cytosol] + ATP [cytosol] [cytosol] => MVA5PP [cytosol] [cytosol] + ADP [cytosol] [cytosol]
   catalyst: PMVK [cytosol] [cytosol]
   Reactome R-HSA-191422, GO:0004631, EC 2.7.4.2, PMID 16519518, PMID 14729858
   Phosphomevalonate kinase (PMK) catalyzes the reversible, ATP-dependent phosphorylation of mevalonate-5-phosphate, producing mevalonate-5-pyrophosphate.
17. GGPS1 hexamer transfers IPPP to DMAPP: IPPP [cytosol] [cytosol] + DMAPP [cytosol] [cytosol] => PPi [cytosol] [cytosol] + GPP [cytosol] [cytosol]
   catalyst: holo-GGPS1 hexamer [cytosol] [cytosol]
   Reactome R-HSA-9717834, GO:0004161, EC 2.5.1.1, PMID 10026212, PMID 9741684, PMID 16684881, PMID 33246356
   The family of enzymes called prenyltransferases is involved in the biosynthesis of isoprenoids. Two members of this family are known to catalyse the sequential condensation of isopentenyl pyrophosphate (IPPP) to DMAPP: farnesyl pyrophosphate synthase dimer (FPPS dimer) and geranylgeranyl pyrophosphate synthetase hexamer (GGPPS hexamer) (Kavanaugh et al, 2006). Both enzymes utlise Mg2+ as cofactor (Chang et al. 2021).
18. 4-methyl,4-carboxycholesta-8(9),24-dien-3beta-ol is decarboxylated and oxidized to form 4-methylcholesta-8(9),24-dien-3-one: 4C4MZYMOL [endoplasmic reticulum membrane] [endoplasmic reticulum membrane] + NAD+ [cytosol] [cytosol] => dh4MZYMOL [endoplasmic reticulum membrane] [endoplasmic reticulum membrane] + CO2 [cytosol] [cytosol] + H+ [cytosol] [cytosol] + NADH [cytosol] [cytosol]
   catalyst: NSDHL [endoplasmic reticulum membrane] [endoplasmic reticulum membrane]
   Reactome R-HSA-194642, GO:0000252, EC 1.1.1.170, PMID 14506130, PMID 10710235, PMID 4401584
   4-methyl,4-carboxycholesta-8(9),24-dien-3beta-ol and NAD+ react to form 4-methylcholesta-8(9),24-dien-3-one, CO2, and NADH + H+. This reaction occurs in the endoplasmic reticulum, catalyzed by NSDHL (Caldas and Herman 2003). Defects in this enzyme are associated with CHILD syndrome (Congenital Hemidysplasia with Ichthyosiform nevus and Limb Defects) (Konig et al. 2000), but cholesterol biosynthesis in cells and tissues from affected individuals has not been characterized. Instead, the mechanism and stoichiometry of the reaction are inferred from biochemical studies of partially purified rat enzyme (Rahimtula and Gaylor 1972).
19. FDPS dimer transfers IPPP to GPP: IPPP [cytosol] [cytosol] + GPP [cytosol] [cytosol] => FAPP [cytosol] [cytosol] + PPi [cytosol] [cytosol]
   catalyst: holo-FDPS dimer [cytosol] [cytosol]
   Reactome R-HSA-191303, GO:0004337, EC 2.5.1.10, PMID 10026212, PMID 9741684, PMID 16684881
   Further condensation of an isopentenyl pyrophosphate (IPPP) with geranyl pyrophosphate (GPP) to form farnesyl pyrophosphate (FAPP) is catalyzed by the prenyltransferases FPP synthase and GGPP synthase (Kavanagh et al, 2006).
20. Reduction of desmosterol to cholesterol: NADPH [cytosol] [cytosol] + DESMOL [endoplasmic reticulum membrane] [endoplasmic reticulum membrane] + H+ [cytosol] [cytosol] => CHOL [endoplasmic reticulum membrane] [endoplasmic reticulum membrane] + NADP+ [cytosol] [cytosol]
   catalyst: DHCR24 [endoplasmic reticulum membrane] [endoplasmic reticulum membrane]
   Reactome R-HSA-196417, GO:0050614, EC 1.3.1.72, PMID 11519011
   Desmosterol is reduced by NADPH + H+ to form cholesterol and NADP+, catalyzed by DHCR24 associated with the endoplasmic reticulum membrane.
21. Reduction of presqualene diphosphate to form squalene: NADPH [cytosol] [cytosol] + PSQPP [cytosol] [cytosol] + H+ [cytosol] [cytosol] => NADP+ [cytosol] [cytosol] + PPi [cytosol] [cytosol] + SQNE [cytosol] [cytosol]
   catalyst: FDFT:Mg2+ [endoplasmic reticulum membrane] [endoplasmic reticulum membrane]
   Reactome R-HSA-191402, GO:0004310, EC 2.5.1.21, PMID 10896663
   In the second step, FDFT catalyzes the reduction of presqualene diphosphate to squalene (Pandit et al. 2000).
22. Isopentenyl pyrophosphate rearranges to dimethylallyl pyrophosphate: IPPP [cytosol] [cytosol] => DMAPP [cytosol] [cytosol]
   catalyst: IDI1 or 2 [cytosol] [cytosol]
   Reactome R-HSA-191382, GO:0004452, EC 5.3.3.2, PMID 8806705
   Cytosolic isopentenyl diphosphate isomerase (IPP isomerase) catalyzes an essential activation step in the isoprenoid biosynthetic pathway. It rearranges isopentenyl pyrophosphate into its highly electrophilic isomer, dimethylallyl pyrophosphate (DMAPP). IPP isomerase may also be located in human peroxisomes but it's function there is not clear.
23. Phospholipid phosphatase 6 hydrolyses Presqualene diphosphate to presqualene monophosphate: PSQPP [cytosol] [cytosol] + H2O [cytosol] [cytosol] => presqualene monophosphate [cytosol] [cytosol] + Pi [cytosol] [cytosol]
   catalyst: PLPP6 [plasma membrane] [plasma membrane]
   Reactome R-HSA-8952137, GO:0016787, EC 3, PMID 16464866
   Phospholipid phosphatase 6 (PLPP6) dephosphorylates presqualene diphosphate (PSQPP) to presqualene monophosphate (PSMP). It may be indirectly involved in innate immunity, as PSDP is a bioactive lipid that rapidly remodels to presqualene monophosphate PSMP upon cell activation. PLPP6 displays diphosphate phosphatase activity with a substrate preference PSDP > FDP > phosphatidic acid.
24. Two FPP molecules dimerize to form presqualene diphosphate: 2 FAPP [cytosol] [cytosol] => PSQPP [cytosol] [cytosol] + PPi [cytosol] [cytosol]
   catalyst: FDFT:Mg2+ [endoplasmic reticulum membrane] [endoplasmic reticulum membrane]
   Reactome R-HSA-191405, GO:0004310, EC 2.5.1.21, PMID 10896663
   Farnesyl diphosphate farnesyltransferase (FDFT; squalene synthase) catalyzes the reductive dimerization of two farnesyl diphosphate (FPP) molecules to form squalene. This happens in two distinct steps. The first step of dimerization forms presqualene diphosphate (Pandit et al. 2000).
25. Cholesta-7,24-dien-3beta-ol is desaturated to form cholesta-5,7,24-trien-3beta-ol: NADPH [cytosol] [cytosol] + CHdOL [endoplasmic reticulum membrane] [endoplasmic reticulum membrane] + O2 [cytosol] [cytosol] + H+ [cytosol] [cytosol] => 7dhDESOL [endoplasmic reticulum membrane] [endoplasmic reticulum membrane] + NADP+ [cytosol] [cytosol] + 2 H2O [cytosol] [cytosol]
   catalyst: SC5D [endoplasmic reticulum membrane] [endoplasmic reticulum membrane]
   Reactome R-HSA-195664, GO:0000248, PMID 12189593, PMID 12812989, PMID 3997841
   Cholesta-7,24-dien-3beta-ol, NADPH + H+, and O2 react to form cholesta-5,7,24-trien-3beta-ol, NADP+, and 2 H2O, catalyzed by SC5D. This reaction takes place in the endoplasmic reticulum. Its biochemical details are inferred from those of the reaction catalyzed by the purified rat protein (Kawata et al. 1985). The role of human SC5D in catalyzing this reaction in vivo is established from studies of patients in whom the enzyme is defective (Brunetti-Pierri et al. 2002; Krakowiak et al. 2003).
26. Cholesta-5,7,24-trien-3beta-ol is reduced to desmosterol: NADPH [cytosol] [cytosol] + 7dhDESOL [endoplasmic reticulum membrane] [endoplasmic reticulum membrane] + H+ [cytosol] [cytosol] => DESMOL [endoplasmic reticulum membrane] [endoplasmic reticulum membrane] + NADP+ [cytosol] [cytosol]
   catalyst: DHCR7 [endoplasmic reticulum membrane] [endoplasmic reticulum membrane]
   Reactome R-HSA-196402, GO:0047598, EC 1.3.1.21, PMID 9465114, PMID 10329655
   Cholesta-5,7,24-trien-3beta-ol and NADPH + H+ react to form desmosterol and NADP+. This reaction is catalyzed by DHCR7, associated with the endoplasmic reticulum membrane. The biochemical details of the reaction are inferred from those of the reaction catalyzed by the well-studied rat enzyme (Bae et al. 1999).
27. DHCR24 reduces ZYMOL to ZYMSTNL: NADPH [cytosol] [cytosol] + ZYMOL [endoplasmic reticulum membrane] [endoplasmic reticulum membrane] + H+ [cytosol] [cytosol] => NADP+ [cytosol] [cytosol] + ZYMSTNL [endoplasmic reticulum membrane] [endoplasmic reticulum membrane]
   catalyst: DHCR24 [endoplasmic reticulum membrane] [endoplasmic reticulum membrane]
   Reactome R-HSA-6807064, GO:0050614, EC 1.3.1.72, PMID 14404284, PMID 26114596, PMID 11519011
   DHCR24 (delta(24)-sterol reductase) associated with the endoplasmic reticulum membranecatalyzes the reduction of ZYMOL (zymosterol) to ZYMSTNL (zymostenol) (Kandutsch and Russell 1960; Mitsche et al. 2015; Waterham et al. 2001).
28. EBP isomerizes ZYMSTNL to LTHSOL: ZYMSTNL [endoplasmic reticulum membrane] [endoplasmic reticulum membrane] => LTHSOL [endoplasmic reticulum membrane] [endoplasmic reticulum membrane]
   catalyst: EBP [endoplasmic reticulum membrane] [endoplasmic reticulum membrane]
   Reactome R-HSA-6807052, GO:0004769, EC 5.3.3.1, PMID 10391219, PMID 10391218, PMID 14404284, PMID 26114596
   EBP (3-beta-hydroxysteroid-Delta(8),Delta(7)-isomerase) associated with the endoplasmic reticulum membrane catalyzes the conversion of ZYMSTNL (zymostenol) to LTHSOL (lathosterol) (Braverman et al. 1999; Derry et al. 1999; Kandutsch and Russell 1960; Mitsche et al. 2015).
29. GGPS1 hexamer transfers IPPP to GPP: IPPP [cytosol] [cytosol] + GPP [cytosol] [cytosol] => FAPP [cytosol] [cytosol] + PPi [cytosol] [cytosol]
   catalyst: holo-GGPS1 hexamer [cytosol] [cytosol]
   Reactome R-HSA-9717830, GO:0004337, EC 2.5.1.10, PMID 10026212, PMID 9741684, PMID 16684881
   Further condensation of an isopentenyl pyrophosphate (IPPP) with geranyl pyrophosphate (GPP) to form farnesyl pyrophosphate (FAPP) is catalyzed by the prenyltransferases FPP synthase and GGPP synthase (Kavanagh et al, 2006).
30. HMGCR dimer binds statins: HMGCR dimer [endoplasmic reticulum membrane] [endoplasmic reticulum membrane] + statins [cytosol] [cytosol] => HMGCR dimer:statins [endoplasmic reticulum membrane] [endoplasmic reticulum membrane]
   Reactome R-HSA-9705584, PMID 12486413, PMID 16128575, PMID 11349148, PMID 32859023
   Dimeric 3-hydroxy-3-methyl glutaryl coenzyme A reductase (HMGCR dimer) is the key enzyme in the cholesterol biosynthetic pathway and catalyzes the committed step of the reduction of beta-hydroxy-3-methylglutaryl CoA (bHMG-CoA) to mevalonate. HMGCR is regarded as one of the most important drug targets in the treatment of hypercholesterolemia. HMGCR inhibitors, commonly referred to as statins, are among the most widely prescribed drugs in the world. Statins work by their similarity to the substrate (bHMG-CoA), leading to competition towards the HMG binding site on the enzyme between substrate and statins (Istvan and Deisenhofer 2001). As statins also block the access of the substrate to the binding site, the affinity of HMGCR for statins is slightly higher than its affinity for the substrate
31. Zymosterone (cholesta-8(9),24-dien-3-one) is reduced to zymosterol (cholesta-8(9),24-dien-3beta-ol): NADPH [cytosol] [cytosol] + ZYMONE [endoplasmic reticulum membrane] [endoplasmic reticulum membrane] + H+ [cytosol] [cytosol] => ZYMOL [endoplasmic reticulum membrane] [endoplasmic reticulum membrane] + NADP+ [cytosol] [cytosol]
   catalyst: HSD17B7 [endoplasmic reticulum membrane] [endoplasmic reticulum membrane]
   Reactome R-HSA-194632, GO:0000253, EC 1.1.1.270, PMID 12829805, PMID 11969204
   Zymosterone (cholesta-8(9),24-dien-3-one) and NADPH + H+ react to form zymosterol (cholesta-8(9),24-dien-3beta-ol) and NADP+. This reaction takes place in the endoplasmic reticulum, catalyzed by HSD17B7. Two isoforms of the enzyme due to alternative splicing have been identified but only the first has been tested for enzymatic activity (Marijanovic et al. 2003). The human enzyme has not been studied extensively; molecular details of the reaction are inferred from those worked out in studies of material from rat liver (Gaylor 2002).
32. MVD decarboxylates MVA5PP to IPPP: MVA5PP [cytosol] [cytosol] + ATP [cytosol] [cytosol] => IPPP [cytosol] [cytosol] + ADP [cytosol] [cytosol] + CO2 [cytosol] [cytosol] + Pi [cytosol] [cytosol]
   catalyst: MVD dimer [cytosol] [cytosol]
   Reactome R-HSA-191414, GO:0004163, EC 4.1.1.33, PMID 8626466
   Mevalonate pyrophosphate decarboxylase (MPD) decarboxylates mevalonate-5-pyrophosphate (MVA5PP) into isopentenyl pyrophosphate (IPPP) while hydrolysing ATP to ADP and orthophosphate (Toth and Huwyler 1996).
33. ARV1 transports CHOL from ER membrane to plasma membrane: CHOL [endoplasmic reticulum membrane] [endoplasmic reticulum membrane] => CHOL [plasma membrane] [plasma membrane]
   catalyst: ARV1 [endoplasmic reticulum membrane] [endoplasmic reticulum membrane]
   Reactome R-HSA-5250531, GO:0015248, PMID 12145310, PMID 11063737
   Sterols such as cholesterol (CHOL) synthesised in the endoplasmic reticulum (ER) need to be efficiently transported to the plasma membrane, where 90% of the free sterol pool resides. Conversely, sterols taken up from outside the cell need to be transported back to the ER for esterification to sterol esters. The mechanisms that control this bi-directional movement of sterols are still poorly understood but a likely candidate is protein ARV1 (ARV1). Studies with mutant yeast Arv1 indicate altered intracellular sterol distribution and subsequent defects in sphingolipid metabolism. Human ARV1, a predicted sequence ortholog of yeast Arv1, complements the defects seen associated with deletion of yeast Arv1 (Tinkelenberg et al. 2000, Swain et al. 2002).
34. HMGCR dimer reduces bHMG-CoA to MVA: 2 NADPH [cytosol] [cytosol] + bHMG-CoA [cytosol] [cytosol] + 2 H+ [cytosol] [cytosol] => 2 NADP+ [cytosol] [cytosol] + MVA [cytosol] [cytosol] + CoA-SH [cytosol] [cytosol]
   catalyst: HMGCR dimer [endoplasmic reticulum membrane] [endoplasmic reticulum membrane]
   Reactome R-HSA-191352, GO:0004420, EC 1.1.1.34, PMID 10698924, PMID 1967820
   Dimeric 3-hydroxy-3-methylglutaryl-CoA reductase (HMGCR dimer) catalyzes the four-electron reduction of beta-hydroxy-beta-methylglutaryl-CoA (bHMG-CoA) to mevalonate (MVA). MVA concentrations in the cell are tightly controlled through the activity of HMGCR dimer, which is one of the most highly regulated enzymes in metabolism (Goldstein and Brown 1990).
35. Zymosterol is isomerized to cholesta-7,24-dien-3beta-ol: ZYMOL [endoplasmic reticulum membrane] [endoplasmic reticulum membrane] => CHdOL [endoplasmic reticulum membrane] [endoplasmic reticulum membrane]
   catalyst: EBP [endoplasmic reticulum membrane] [endoplasmic reticulum membrane]
   Reactome R-HSA-195690, GO:0004769, EC 5.3.3.1, PMID 10391218, PMID 10391219, PMID 2422166
   Isomerization of zymosterol to cholesta-7,24-dien-3beta-ol is catalyzed by EBP in the endoplasmic reticulum. The biochemical details of the reaction have been established through studies of purified rat EBP; the role of the human enzyme has been established through studies of patients deficient in it (Derry et al. 1999; Braverman et al. 1999).
36. 4-carboxycholesta-8(9),24-dien-3beta-ol is decarboxylated and oxidized to form cholesta-8(9),24-dien-3-one (zymosterone): 4CZYMOL [endoplasmic reticulum membrane] [endoplasmic reticulum membrane] + NAD+ [cytosol] [cytosol] => ZYMONE [endoplasmic reticulum membrane] [endoplasmic reticulum membrane] + CO2 [cytosol] [cytosol] + H+ [cytosol] [cytosol] + NADH [cytosol] [cytosol]
   catalyst: NSDHL [endoplasmic reticulum membrane] [endoplasmic reticulum membrane]
   Reactome R-HSA-194718, GO:0000252, EC 1.1.1.170, PMID 14506130, PMID 10710235, PMID 4401584
   4-carboxycholesta-8(9),24-dien-3beta-ol and NAD+ react to form zymosterone (cholesta-8(9),24-dien-3-one), CO2, and NADH + H+. This reaction occurs in the endoplasmic reticulum, catalyzed by NSDHL (Caldas and Herman 2003). Defects in this enzyme are associated with CHILD syndrome (Congenital Hemidysplasia with Ichthyosiform nevus and Limb Defects) (Konig et al. 2000), but cholesterol biosynthesis in cells and tissues from affceted individuals has not been characterized. Instead, the mechanism and stoichiometry of the reaction are inferred from biochemical studies of partially purified rat enzyme (Rahimtula and Gaylor 1972).
37. Squalene 2,3-epoxide cyclizes, forming lanosterol: SQOX [cytosol] [cytosol] => LAN [endoplasmic reticulum membrane] [endoplasmic reticulum membrane]
   catalyst: LSS [endoplasmic reticulum membrane] [endoplasmic reticulum membrane]
   Reactome R-HSA-191366, GO:0000250, EC 5.4.99.7, PMID 8593458, PMID 5918048, PMID 14766201
   Lanosterol synthase (LSS) catalyzes the cyclization of squalene 2,3-epoxide to lanosterol, a reaction that forms the sterol nucleus. LSS is located on the ER membrane and is active in monomeric form (Ruf et al. 2004).